N2b-N2b:*-O1b:C2b+O1b-C2b+O3a
KEGG reaction class RC02452 (atom-type changes at the reaction centre, the different atoms and the matched atoms)

Substrate-product pairs
- Indole-3-acetaldehyde oxime / Indole-3-acetaldoxime N-oxide
- (E)-Phenylacetaldoxime / 1-aci-Nitro-2-phenylethane
- omega-(Methylthio)-(E)-alkanal oxime / 1-aci-Nitro-omega-(methylthio)alkane

Reactions
- Indole-3-acetaldehyde oxime + NADPH + Oxygen + H+ <=> Indole-3-acetaldoxime N-oxide + NADP+ + H2O (R08607)
- omega-(Methylthio)-(E)-alkanal oxime + [Reduced NADPH---hemoprotein reductase] + Oxygen <=> 1-aci-Nitro-omega-(methylthio)alkane + [Oxidized NADPH---hemoprotein reductase] + H2O (R11651)
- Indole-3-acetaldehyde oxime + [Reduced NADPH---hemoprotein reductase] + Oxygen <=> Indole-3-acetaldoxime N-oxide + [Oxidized NADPH---hemoprotein reductase] + H2O (R11735)
- (E)-Phenylacetaldoxime + [Reduced NADPH---hemoprotein reductase] + Oxygen <=> 1-aci-Nitro-2-phenylethane + [Oxidized NADPH---hemoprotein reductase] + H2O (R11738)
